MNXR173479: R06199

Reaction: alpha-D-glucose = Dextrin + H2O
Not balanced or not checked.
Compounds:
- alpha-D-glucose (MNXM1105027; chebi:17925), C6H12O6, charge 0, SMILES OC[C@H]1O[C@H](O)[C@H](O)[C@@H](O)[C@@H]1O
- Dextrin (MNXM737240; seedM:cpd11594)
- H2O (WATER; mnx:WATER), H2O, charge 0, SMILES [H]O[H]
EC numbers: 3.2.1.10 (oligo-1,6-glucosidase); 3.2.1.3 (glucan 1,4-alpha-glucosidase)

The same reaction in each source database:
- ModelSEED rxn15596 (R06199): H2O + Dextrin = alpha-D-Glucose
